# dme-miR-124-3p

Organism: Drosophila melanogaster
Source: miRTarBase
Content: experimentally tested microRNA to target interactions; genes are those of the organism named

Repressed targets with strong evidence (2):
- ana (anachronism): Luciferase reporter assay (site Agguuuaaagugccuuu); PMID 22378639
- glide (glide): Luciferase reporter assay; PMID 15738385
